Automatic matches of the figure's words to Homo sapiens gene names (unchecked): EGFR, CDK6, CDK4, CCND1, IRF6, HES1, PTEN, GRB2, RASA1, MTOR

Caption: Pathways involved in cutaneous squamous cell carcinoma (cSCC) pathogenesis. Molecular alterations, which drive cSCC development, have been identified in pathways involved in cell cycle regulation, apoptosis, senescence, differentiation, and mitogenic/survival. (A) The tumor suppressor genes p16INK4A and p14ARF control retinoblastoma (pRb) and p53 pathways, respectively. Their loss of function promotes cell cycle counteracting senescence or apoptosis. Aberrant activation of E2F transcription can also be due to cyclin D activation or pRb expression loss. pRb and p53 inactivation is also mediated by E6 and E7 (red hexagons) human papilloma virus (HPV) proteins. (B) EGF-R aberrant activation, p53 inactivation, or NOTCH gene mutations inactivate the NOTCH pathway. Inactivation of NOTCH abolishes the direct or IRF6-mediated suppression of ΔNp63, favoring proliferation, survival, and stemness. NOTCH inactivation also counteracts senescence and apoptosis mediated by its targets (HES1 and p21). Moreover, ΔNp63 upregulation represses the expression of HES1, p21, and p16INK4A. (C) RAS-RAF-MEK-ERK and PI3K/AKT/mTOR pathways share the up-stream proteins, such as tyrosine kinase receptors (RTK) and RAS. Activating mutations in RTK, RAS or inactivation of negative regulator RASA1 promotes cell proliferation and survival through constitutive activation of both pathways. Aberrant activation of these pathways can also derive by B-RAF or PI3K/AKT activation, or Phosphatase and tensin homolog (PTEN) inactivation. The RTKs and the downstream pathways can be targeted with several drugs (blue hexagons) to inhibit cSCC progression. However, both pathways can be activated by RAS mutations, present in photodamaged skin, as part of a compensatory mechanism that could drive resistance to therapeutic targeting strategies. Proteins with commonly accepted tumor promoting and suppressing functions are highlighted in orange and green, respectively. Activated or downregulated processes (circles, squares and arrows) are highlighted in dark orange and green, respectively. Block and dash arrows indicate direct or indirect interactions, respectively.
Paper: Cutaneous Squamous Cell Carcinoma: From Pathophysiology to Novel Therapeutic Approaches. Luca Fania, et al. Biomedicines. 2021 Feb;9(2):171. PMC7916193, F6
Pathway figure: Pathways involved in cutaneous squamous cell carcinoma (cSCC) pathogenesis
